Reaction: Tropate + Tropine <=> L-Hyoscyamine + H2O
KEGG reaction R03564

## Equation
Tropate + Tropine <=> L-Hyoscyamine + H2O

## Compounds
H2O (C00001, H2O)
Tropine (C00729, C8H15NO)
Tropate (C01456, C9H10O3)
L-Hyoscyamine (C02046, C17H23NO3)

## Substrate-product pairs
Tropine / L-Hyoscyamine (RC00055)
Tropate / L-Hyoscyamine (RC00523)

## Comment
enzyme not yet characterized
